RCC2 (regulator of chromosome condensation 2)
Signalling relations curated in SPIKE. Organism: Homo sapiens.

- Upstream: ATM regulates (effect not stated) RCC2 by phosphorylation [Matsuoka 2007, PMID 17525332]
- Interacts with: TRAF6 (Y2H) [PMID 17145710, 17353931]; FTSJ1 (Y2H) [PMID 17145710, 17353931]; GRB2 (Y2H) [PMID 17145710]; EIF6 (Y2H) [PMID 17145710, 17353931]; ATG5 (Y2H) [PMID 17145710, 17353931]; VHL (Y2H) [PMID 17145710]; PRKAB1 (Y2H) [PMID 17145710, 17353931]; HLA-B (Y2H) [PMID 17145710, 17353931]; TNIK (Y2H) [PMID 17145710]; ARF6 (Y2H) [PMID 17145710]